Pathway figure: Photoreceptors in diabetic retinopathy
Paper: Diabetic photoreceptors: mechanisms underlying changes in structure and function. Silke Becker, et al. Vis Neurosci. ;37:E008-E008. PMC8694110, F4
Candidate Homo sapiens genes, from OCR of the figure and alias matching: GNAT1, PIK3CA, PIK3CB, PIK3CD, PIK3CG, PIK3R3, PIK3R4, PIK3R5, PIK3R6, PIK3R1, PIK3R2, TNFSF14, AKT1, AKT2, AKT3

Caption: Impairment of diabetic photoreceptors and their subsequent contribution to DR may arise from a variety of interrelated and cumulative events and insults pictured here: Vascular and pro-inflammatory changes in DR are halted by long-term cessation of phototransduction (i.e. by deletion of transducin/Gnat1), underscoring a critical role of the phototransduction pathway in the development of DR. Loss of insulin signaling and pro survival pathway activation may increase susceptibility to low-level and bright light stress and other metabolic insults. Prolonged hyperglycemia and dyslipidemia may lead to chronic fuel overload, impairing photoreceptor energy metabolism by reducing mitochondrial efficiency and contributing to increases in oxidative stress and subsequent upregulation of inflammatory agents. Hypoxia, caused by a decreased oxygen supply from the choroid may be insufficient for the high energetic demands of photoreceptors. These factors individually or together may lead to changes in circulating current, phototransduction, synaptic transmission and pigment regeneration in the photoreceptors of diabetic patients and animals.
